acetyl-CoA:citramalate CoA-transferase
KEGG reaction R02955

Equation:
Acetyl-CoA + Citramalate <=> Acetate + (3S)-Citramalyl-CoA

Compounds:
Acetyl-CoA (C00024, C23H38N7O17P3S)
Acetate (C00033, C2H4O2)
Citramalate (C00815, C5H8O5)
(3S)-Citramalyl-CoA (C01011, C26H42N7O20P3S)

Substrate-product pairs:
Acetyl-CoA / Acetate (RC00012)
Citramalate / (3S)-Citramalyl-CoA (RC00014)

Enzymes:
citramalate CoA-transferase (EC 2.8.3.11)

Cross-references:
RHEA: 17624
